RHEA:80579: 2-hydroxy-4-methoxybenzoate + H(+) = 3-methoxyphenol + CO2

Left side:
- 2-hydroxy-4-methoxybenzoate: CHEBI:188933; formula C8H7O4, charge -1; SMILES COc1ccc(C(=O)[O-])c(O)c1
- H(+) [hydron]: CHEBI:15378; formula H, charge 1; SMILES [H+]
Right side:
- 3-methoxyphenol: CHEBI:52678; formula C7H8O2, charge 0; SMILES COc1cccc(O)c1
- CO2 [carbon dioxide]: CHEBI:16526; formula CO2, charge 0; SMILES O=C=O
Reaction SMILES (left to right): COC1=CC(O)=C(C(=O)[O-])C=C1.[H+]>>COC1=CC=CC(O)=C1.O=C=O
Status: approved, chemically balanced.

Enzymes curated in Swiss-Prot (1 proteins, 1 organisms):
- Arthrobacter sp: oad, Orsellinic acid decarboxylase (P0DY76; experimental; PMID:32828832)

Literature: PMID:32828832
